Left side:
- ethylene glycol: CHEBI:30742; formula C2H6O2, charge 0; SMILES OCCO
- NAD(+) [NAD(1−)]: CHEBI:57540; formula C21H26N7O14P2, charge -1; SMILES NC(=O)c1ccc[n+]([C@@H]2O[C@H](COP(=O)([O-])OP(=O)([O-])OC[C@H]3O[C@@H](n4cnc5c(N)ncnc54)[C@H](O)[C@@H]3O)[C@@H](O)[C@H]2O)c1
Right side:
- glycolaldehyde: CHEBI:17071; formula C2H4O2, charge 0; SMILES O=CCO
- NADH [NADH(2−)]: CHEBI:57945; formula C21H27N7O14P2, charge -2; SMILES NC(=O)C1=CN([C@@H]2O[C@H](COP(=O)([O-])OP(=O)([O-])OC[C@H]3O[C@@H](n4cnc5c(N)ncnc54)[C@H](O)[C@@H]3O)[C@@H](O)[C@H]2O)C=CC1
- H(+) [hydron]: CHEBI:15378; formula H, charge 1; SMILES [H+]
Reaction SMILES (left to right): OCCO.NC(=O)C1=CC=C[N+]([C@@H]2O[C@H](COP(=O)([O-])OP(=O)([O-])OC[C@H]3O[C@@H](N4C=NC5=C4N=CN=C5N)[C@H](O)[C@@H]3O)[C@@H](O)[C@H]2O)=C1>>[H]C(=O)CO.NC(=O)C1=CN([C@@H]2O[C@H](COP(=O)([O-])OP(=O)([O-])OC[C@H]3O[C@@H](N4C=NC5=C4N=CN=C5N)[C@H](O)[C@@H]3O)[C@@H](O)[C@H]2O)C=CC1.[H+]
Status: approved, chemically balanced.

Enzymes curated in Swiss-Prot (6 proteins, 4 organisms):
- Halobacterium salinarum (strain ATCC 700922 / JCM 11081 / NRC-1) (Halobacterium halobium): VNG_6270G, Glycolaldehyde reductase (Q9HHR2; physiological direction right-to-left; experimental; PMID:36434094)
- Homo sapiens (Human): ADH1B, Alcohol dehydrogenase 1B (P00325; physiological direction left-to-right; experimental; PMID:6342669); ADH1C, Alcohol dehydrogenase 1C (P00326; physiological direction left-to-right; experimental; PMID:6342669)
- Pan troglodytes (Chimpanzee): ADH1B, Alcohol dehydrogenase 1B (Q5R1W2; physiological direction left-to-right; by similarity)
- Papio hamadryas (Hamadryas baboon): ADH1C, Alcohol dehydrogenase 1C (O97959; physiological direction left-to-right; by similarity); ADH1B, Alcohol dehydrogenase 1B (P14139; physiological direction left-to-right; by similarity)

Literature: PMID:6336729, PMID:23023748, PMID:14203169, PMID:16345810

These participants make up RHEA:27630: ethylene glycol + NAD(+) = glycolaldehyde + NADH + H(+)
Cross-references: EcoCyc GLYCOLALDREDUCT-RXN; MetaCyc GLYCOLALDREDUCT-RXN; KEGG R01781
Comment: Published in: Isobe K, Nishise H. "A new enzymatic method for glycolaldehyde production from ethylene glycol." J. Mol. Catal. B Enzym. 1:37–43, 1995.
